Organism: Homo sapiens
Source: PhosphoSitePlus regulatory sites

Modified sites with a known effect (3):
- K224 ubiquitylation: PLNIEEAkDRLRILM | domain NB-ARC | function: molecular association, regulation; ubiquitination | protein binding: SQSTM1 (induced) | note: binds and forms aggregates in the cytosol, activates caspase-9 in cells that stably express bcl-xl | PMID 31329620
- S268 phosphorylation: LLTTRDKsVTDSVMG | domain NB-ARC | function: molecular association, regulation | process: apoptosis, inhibited | protein binding: 14-3-3 epsilon (induced); CYC1 (disrupted) | note: decreased cellular response to cytochrome c | PMID 22246185
- S357 phosphorylation: FKRIRKSsSYDYEAL | domain NB-ARC | function: molecular association, regulation | protein binding: CYC1 (induced) | PMID 22246185

Protein: APAF1 (apoptotic peptidase activating factor 1)
Protein type: Apoptosis
UniProt: O14727
